YHP1 regulon
Saccharomyces cerevisiae S288c, YEASTRACT+

Systematic name: YDR451C
Product: Yhp1p
Targets: 975 genes: 206 with DNA binding evidence, 797 with expression evidence, 28 with both
Sign: positive means that the factor raises the gene's expression

EMSA (direct evidence; Pramila 2002, PMID 12464633). Strain W303. Condition: In vitro; proteins extracted from cells grown in YPD medium. Genes bound (1):
MCM3

DNA footprinting (direct evidence; Pramila 2002, PMID 12464633). Strain W303. Condition: Cells expressing MCM3-lacZ grown in YPD medium synchronised with 5 microg/mL ALFA-factor and monitored for 140 min. Genes negatively regulated (1):
MCM3

DNA footprinting (direct evidence; Pramila 2002, PMID 12464633). Strain W303. Condition: Cells expressing SWI4-lacZ grown in YPD medium synchronised with 5 microg/mL ALFA-factor and monitored for 140 min. Genes negatively regulated (1):
SWI4

ChIP (direct evidence; Pramila 2002, PMID 12464633). Strain W303. Condition: YPD. Genes bound (1):
MCM1

Chip-on-chip (direct evidence; Harbison 2004, PMID 15343339). Strain S288c. Condition: YPD medium; mid-log phase. Genes bound (20):
FEN2, RVB1, HST4, RNH202, YGL159W, NEO1, COY1, YKL177W, UTP13, YLR311C, ATG39, MRPL15, CHS5, RRN9, TIM18, MUM3, IPL1, RKM1, PET20, KIN3

ChIP (direct evidence; Landry 2014, PMID 24714560). Strain S288c. Condition: Asynchronous growth. Genes bound (4):
HST4, MCM3, DBF2, KIN3

Chip-on-chip (direct evidence; Horak 2002, PMID 12464632). Strain S288c. Condition: YPD medium; mid-log phase. Genes bound (110):
RIM2, ABD1, VBA2, PAT1, HMRA2, BRE4, UGA3, NRP1, CDC36, DMO2, RPN5, CRD1, CPP3, YOS9, MAK21, VPS41, DPB4, RGP1, SSY1, YDR215C, MNN10, MGP12, HRQ1, SPC110, GLN3,
RGI1, YER076C, ILV1, RTR1, SMC1, YFH7, BNA6, MNT2, RTG2, YGL152C, SNF4, YGK1, UPF3, NOP7, YGR107W, NUP57, CAB4, UPA1, ARN1, MED6, FYV4, NMD2, CTM1, ECM14, LAM1,
PEX18, POT1, HPM1, AVT7, SSM4, DAL81, RPA34, LSM1, NCA3, TMA22, YJR124C, BAT2, MCD4, SFI1, RPS0B, ALT1, NYV1, PBA1, ARV1, RPS10B, HSH155, YRF1-6, HCH1, MKT1, SAL1,
BUD17, SSK2, PUL4, VPS68, MET22, PRS5, RPS15, MSE1, SAM3, MDL2, KAR9, PLC1, IQG1, YPL197C, COX10, RRD2, SPC29, SEC62, HTC1, ERG10, RLF2, GLN1, TFB4, TKL1, ASR1,
RFA1, ATP1, MAP2, SSA3, YBL071C, APL3, HIR1, UTP20, FMP23, YAR009C

Chip-on-chip (direct evidence; Horak 2002, PMID 12464632). Strain S288c. Genes bound (72):
PRP5, SUL1, PTC6, YCR097W-A, PTP1, CMR1, LDB17, BPL1, ARO3, YDR061W, KIN1, HPR1, STB3, ADR1, TRS23, INM2, YDR445C, ECM11, YEN1, AIM10, EMP65, BLM10, FAR7, RMD8, ADH4,
NUT1, YGL114W, SEH1, CLB1, CWC22, EFM1, VMA22, YHR078W, ERP5, BNR1, YJL213W, ASF1, MDV1, YJR015W, YJR149W, STE6, CBT1, YLL067C, YLL066C, XDJ1, YKE2, GPN3, INA1, PEP5, ABZ2,
YNL338W, PMS1, CPR8, PPG1, RPP2A, OPI10, SAM4, ACM1, OXR1, NOG1, RGL1, SMA1, MCM4, VMA13, BRR1, RDS3, SEN34, YBL108W, BNA4, MRP21, RPS11B, YLR035C-A

Enzyme activity - wt vs TF mutant (indirect evidence; Kunoh 2000, PMID 10705372). Strain S288c. Condition: growth in nutrient low Pi (YPG) to an OD660 of 1.0. Genes negatively regulated (1):
IME1

Microarray analysis - wt vs TF mutant (indirect evidence; Pramila 2002, PMID 12464633). Strain W303. Condition: Cells grown in YPD medium synchronised with 5 microg/mL ALFA-factor and monitored at 10 min intervals for 2 h. Genes negatively regulated (28):
BEM1, MCM7, TAF2, HST4, RGA2, UTR2, MCM3, SWI4, MCM6, CDC20, DBF2, BNS1, YHL026C, SPO12, MOB1, CDC6, HSP150, UTH1, MCM5, MSA1, IQG1, MCM4, CLN3, FUN26, KIN3,
MCM2, PRY1, GYP6

Microarray analysis - wt vs TF mutant (indirect evidence; Reimand 2010, PMID 20385592). Strain S288c. Condition: YPD medium; mid-log phase. Genes negatively regulated (1):
YML034C-A

Microarray analysis - wt vs TF mutant (indirect evidence; Chua 2006, PMID 16880382). Condition: Cells grown in synthetic medium supplemented with 2% dextrose. Genes positively regulated (131):
SEO1, PHO5, MMS4, AGP2, SSE2, YPC1, COS111, YBR287W, SUL1, YCL068C, CHA1, MRC1, FYV5, SRO9, OCA4, YDL241W, YDL177C, SFA1, YDL144C, STP4, GPM2, MLG1, GCV1, SED1, HMO1,
MSS116, TRR1, GGA1, MRP20, YHP1, SPP41, PHO8, EMI2, GRH1, YEF1, VTC1, DDI3, AGP3, YFL040W, VTC2, GCN20, HXK1, DOC1, HOS2, RCK1, MRF1, LEU1, ACB1, SOL4, BGL2,
NEM1, SPL2, PHO12, CSS1, COX5B, MAM33, MMF1, MSL1, ATP12, INO1, VTC4, SFC1, HAP4, APE1, MDH1, MSN4, AQY2, PUF3, NUP2, ILV5, VIP1, PHO84, TSL1, PGM2, ICY1,
TDA1, YNL146W, POR1, YNR071C, HPF1, TPO4, SNU66, NDD1, NUD1, GDH1, YOR385W, FEX1, HSP33, PAU21, DIP5, TPK2, YIG1, MF(ALPHA)1, MRPL40, MLH3, ODC1, SPC29, MEI5, DBP1, YPL113C,
CAR1, GDE1, MSY1, EEB1, RLM1, SUR1, SMA1, IRC15, CIP1, YPR015C, YPR027C, HTS1, GLN1, VMA13, GPH1, MRP2, NUT2, OPT2, BDH1, CDC24, LDS1, YAT1, YAR061W, YAR064W, PHO11,
BRN1, PRX1, SHE1, COQ1, GAL1, ECM8

Microarray analysis - wt vs TF overexpression (indirect evidence; Chua 2006, PMID 16880382). Condition: Cells grown in selective medium supplemented with 2% raffinose before induction with 2% galactose for 3 h. Genes negatively regulated (207):
YBR090C, PHO3, PHO5, MRPL36, YBR184W, MBA1, MCM7, ARO4, MRPS5, MIC12, HMLALPHA2, FYV5, CIT2, SRD1, MATALPHA2, HMRA2, HMRA1, HO, FMP45, CDC13, GDH2, CDC36, DHH1, YDL144C, USO1,
KNH1, MRP10, DAD1, MRH1, RSM10, BAP3, PST1, MRPL1, CSN9, HTB1, MGP12, CNL1, SEM1, ESF1, RPP2B, SHE9, HPT1, HKR1, DYN2, MFA1, GIN4, SIT1, UTR2, MNN1, YAT2,
FCY2, PET117, RNR1, DSE1, BUR6, RPL22B, SMX2, LOC1, SAD1, RPL29, GPG1, CDC20, CGR1, SCW11, MRPL25, CLB6, PMT6, MVB12, RSM27, YHB1, ARN1, GPA1, TIM10, RRF1, VMA10,
INM1, NOP10, MSR1, DSE2, SPO16, AIM20, PAN6, COX5B, MOB1, FMC1, MAM33, RPR2, ELO1, RPL39, HSP150, FAR1, TRK1, MRPL49, IBA57, TIM8, JEN1, STE6, ASH1, MRPL38, PIR1,
ELF1, MRPL31, RRP14, MDM35, MSA2, DAD2, MRPL20, MMP1, SOF1, COX17, RAX2, YPS3, QRI5, TUB4, COA4, FAR10, TMA7, PIG1, RPS30A, YLR297W, CIS1, GRX8, BLS1, YML119W, AIM33,
SUR7, MRPL39, AIM34, PLB2, BUD22, HOF1, FET3, MRPL24, CLN1, GAS3, MRPL44, COX7, RSN1, MRPL33, FET4, EGT2, TOS6, PCL1, MRPL10, CAF120, ATX1, YGP1, MFA2, MRP35, TOM7,
SUN4, YNL046W, HHT2, HHF2, NRM1, RSM19, BRE5, DSE4, ENB1, NDJ1, IZH4, ATP19, NUF2, ARG1, TOM6, NRT1, IAH1, RPS28A, RPS30B, ABP140, YOR268C, BUD7, SPS4, SFG1, YOR342C,
ATP15, CLN2, CSM4, MRPL40, AIM44, PPT2, EEB1, GRX5, PMA2, SRL4, ERG10, MRPS16, RRP12, AIM45, PIS1, TOM5, NCE102, OPT2, CMC2, ACH1, HTA2, NTH2, HHF1, HHT1, YRO2,
TIP1, TAT1, YBR071W, SLM4, PRY1, PRY3, GYP6

Microarray analysis - wt vs TF overexpression (indirect evidence; Chua 2006, PMID 16880382). Condition: Cells grown in selective medium supplemented with 2% raffinose before induction with 2% galactose for 3 h. Genes positively regulated (230):
VID24, RAD16, SSE2, SDS24, AAG1, PHO89, MAL32, KAR4, FUS1, ILV6, ADY2, HSP30, SSK22, FIG2, YCR102C, SOR2, RDI1, TMA17, NDE2, YDL038C, NTH1, NRG1, HEM13, YDR124W, CPR1,
HSP42, UPC2, CTA1, SUR2, HXT7, ARO10, DIT1, YHP1, EMI2, HSP31, YDR541C, CYC7, GLC3, FMP52, MIG3, EDC2, GPP2, SHC1, SSA4, MAM1, LAM5, MOB2, HSP12, YPI1, GSY1,
PES4, HXK1, MIG2, ATG1, RCK1, ARI1, TOS8, PRM8, TYW3, RIM8, YGR035C, FMP48, ERG25, GID10, CTT1, ASK10, YGR111W, YGR130C, BTN2, ECL1, RTS3, SOL4, MGA1, IMA1, MAL12,
DFP4, AIM17, FSH1, PCL5, RTC3, HXT1, HXT5, PAL2, PEX18, OYE2, CRG1, YIL175W, POT1, GUT2, RRD1, PRM5, SGA1, RNR3, RGI2, PRM2, TIR3, FLO11, LYS1, YPS6, YJL218W,
YJL213W, OPT1, TPK1, YJL163C, ROQ1, SET4, RNR2, MNN14, HYM1, FAT3, YKL107W, APE1, CWP1, PHD1, AIM26, MAE1, YKR018C, KTR2, ECM4, SRL3, UBP11, YCT1, HSP104, SSA2, LOT6,
YLR012C, NFG1, PDC1, ERG3, EMP46, ICT1, YLR108C, PDC5, GID11, TFS1, CRR1, BOP2, CDA1, SST2, NAB6, TSL1, YML083C, PRM6, CAT2, YML003W, HXT2, FMS1, SRT1, PGM2, SPG4,
GAT2, MSS11, ALD3, DDR48, RGM1, HSC82, YMR196W, CIK1, ORA1, GAD1, DSK2, DIA1, SNO4, PAU19, MSB3, ERG24, PRM1, GOR1, YNL234W, YNL195C, AQR1, YDJ1, BOP3, SPO1, YNR014W,
AGA1, YNR064C, YNR066C, YNR071C, HXT17, MAN2, GRE2, PHM7, PRE6, STI1, CIN5, HMS1, TMC1, AFI1, DCS2, MPC54, DCI1, PTP2, RCN2, FAA1, PDR10, YOR338W, UBC11, YOR389W, HSP33,
PAU22, HSP32, YPL278C, YPL277C, HSP82, PRM3, GUP2, OYE3, PRM4, RNY1, GDE1, SSE1, YPL088W, YPR015C, ROX1, KAR3, SSA1, MOH1, FUS3, GAL7, CHS3, FIG1, GIP1, HSP26, SIP4,
IKS1, SDH9, KAR2, YLR035C-A, GIP2

Microarray analysis - wt vs TF mutant (indirect evidence; Chua 2006, PMID 16880382). Condition: Cells grown in synthetic medium supplemented with 2% dextrose. Genes negatively regulated (114):
LYS2, AMN1, FUS1, SRD1, HMRA1, SOR2, HO, STE5, GIC2, STE14, TOM1, MFA1, SIT1, YER138W-A, FTR1, SNO3, RIM15, STE2, SMX2, AUA1, RPL29, VEL1, ADH4, ZRT1, ZIP2,
BOL2, AGA2, MSB2, KSS1, RME1, YGR045C, ARN1, GPA1, FSH1, PCL5, STE12, YPT35, KOG1, NIT1, BNR1, ATG32, PRM5, BAR1, HXT8, FAR1, BNA1, CYC1, BFA1, STE18, JHD2,
BAT2, STE6, UTH1, PLN1, ATG10, NFG1, SMC4, APC2, ASP3-3, YLR159W, ASP3-4, FRE1, ECM22, NEJ1, SEC72, NKP2, SST2, ATR1, YML108W, VPS71, TAP42, FET3, SNO1, SRT1, RRB1,
DDR48, TAF9, YMR265C, RSN1, SCW10, SNO2, RTC4, CHS1, SWT21, YGP1, ALF1, MFA2, TEP1, TCB2, NIS1, SUN4, YNL046W, RCM1, AGA1, PUL4, ENB1, ZPS1, YOL131W, PLB3, VAM3,
DCI1, TOA1, SLK19, STE4, SFG1, PYK2, ATG11, AXL1, MEP3, TIP1, RDH54, TEC1, IRC18, YLR035C-A

Microarray analysis - WT vs TF Deletion (indirect evidence; Reimand 2010, PMID 20385592). Strain BY4741; S288C; R1158. Condition: Standard YPD conditions Dataset ewxtracted from The Longhorn Array Database (LAD). Transcription factor gene deletion. Genes positively regulated (63):
YBR089W, CKS1, YCR018C-A, YCR043C, GUD1, PHO13, RTN2, PCL2, YDL118W, NOP1, YDR034C-A, YDR340W, HPT1, DLD3, YEL067C, HVG1, VHR2, RPS8B, SEC4, YFR018C, RET2, RPL7A, THG1, LST7, YGR079W,
SPT6, YGR122C-A, YGR228W, RPS20, DYS1, ERP5, KOG1, YIL060W, RPL34B, BUD19, RPL40B, AQY2, HIF1, PPR1, HAP1, SST2, DAT1, CDC5, YMR119W-A, YIM1, YMR158C-A, DML1, YNL303W, TOS6, SSU72,
IPI3, CBK1, YOL106W, WHI2, RPS10A, VTS1, SAM4, SVS1, SWI1, YPR002C-A, YPR150W, YDR365W-B, YPL257W-B

Microarray analysis - WT vs TF Deletion (indirect evidence; Reimand 2010, PMID 20385592). Strain BY4741; S288C; R1158. Condition: Standard YPD conditions Dataset ewxtracted from The Longhorn Array Database (LAD). Transcription factor gene deletion. Genes negatively regulated (120):
ATG42, SSE2, SDS24, YBR287W, GLK1, ATG22, YCR001W, CIT2, HSP30, STP4, YDL023C, PST1, TPS2, YDR222W, MRPS28, GSY1, IGD1, STF2, COX18, TPO2, YGR139W, YGR151C, SOL4, RIE1, AIM17,
AIM19, NRE1, YJL017W, YJR020W, ISY1, YKL070W, SFK1, GPX1, KTR2, HSP104, FRE8, YLR112W, YPS1, YPS3, TFS1, YLR232W, SYM1, YLR252W, YLR257W, RSO55, YLR297W, YLR326W, MID2, ORM2, ATG33,
YLR374C, STP3, SKI2, PUN1, YLR415C, YLR428C, MSC1, NDI1, NGL3, TSL1, MSS1, RCH1, ISF1, YMR084W, YMR103C, YPK2, PGM2, GAT2, NDE1, YMR181C, GAD1, YMR315W, BXI1, GOR1, CHS1,
YGP1, MLF3, POR1, YNL034W, YNL033W, PET8, CIT1, ARE2, SOL1, YNR066C, COS10, ENB1, PFK27, RRI2, ATG34, LDS2, IZH2, YOR019W, HMS1, ECM3, MCP1, HRK1, TPO4, FRE3, FRE5,
YOR385W, YPL247C, ATG5, SPO19, CQD1, YPL088W, YDC1, YPL077C, ISM1, HST2, CIP1, UIP3, KTD1, GPI18, UGA2, YRO2, ECM2, PRY1, NET1, UBX6
